MNXR187280: reaction in the MetaNetX namespace

Reaction: (S)-pinocembrin (MNXM174222) + Reduced flavin (MNXM728242) + O2 (MNXM735438) = 2,5,7-trihydroxy-2-phenyl-2,3-dihydro-4H-chromen-4-one (MNXM26602) + Flavin (MNXM729101) + H2O (WATER)
Not balanced or not checked.

The same reaction in each source database:
- ModelSEED rxn47129: O2 + Pinocembrin + Reduced flavin = H2O + H+ + Flavin + 2,5,7-trihydroxyflavanone
